Taxa-4(20),11(12)-dien-5alpha,13alpha-diol (cpd08695) in ModelSEED biochemistry

formula C20H32O2, charge 0, mass 304.0; SMILES C=C1[C@H]2C[C@@H]3C[C@H](O)C(C)=C(CC[C@]2(C)CC[C@@H]1O)C3(C)C; InChIKey VTDWDDILICLAEK-RDGCENLJSA-N

Synonyms: (5alpha,13alpha)-taxa-4(20),11-diene-5,13-diol; taxa-4(20),11-dien-5alpha,13alpha-diol

KEGG C11897; MetaCyc TAXA-42011-DIEN-5A13A-DIOL; ChEBI 30041

Formed in:
- NADPH + O2 + H+ + Taxa-4(20),11(12)-dien-5alpha-ol => H2O + NADP + Taxa-4(20),11(12)-dien-5alpha,13alpha-diol (rxn04181, EC 1.14.13.77)
- O2 + Taxa-4(20),11(12)-dien-5alpha-ol + Reduced flavin <=> H2O + H+ + Taxa-4(20),11(12)-dien-5alpha,13alpha-diol + Flavin (rxn46178, EC 1.14.14.106)
- O2 + Taxa-4(20),11(12)-dien-5alpha-ol + reduced [NADPH--hemoprotein reductase] <=> H2O + H+ + Taxa-4(20),11(12)-dien-5alpha,13alpha-diol + oxidized [NADPH--hemoprotein reductase] (rxn49240)
Consumed in:
- Taxa-4(20),11(12)-dien-5alpha,13alpha-diol => 10-Deacetyl-2-debenzoylbaccatin III (rxn04191)
- Taxa-4(20),11(12)-dien-5alpha,13alpha-diol => Paclitaxel (rxn25199)